ZC3HAV1L (zinc finger CCCH-type, antiviral 1-like)
Signalling relations curated in SPIKE. Organism: Homo sapiens.

Upstream: ATR regulates (effect not stated) ZC3HAV1L by phosphorylation. Stokes et al (Comb Lab) [Stokes 2007, PMID 18077418]
Upstream: ATM regulates (effect not stated) ZC3HAV1L by phosphorylation [Matsuoka 2007, PMID 17525332]